Organism: Homo sapiens
Category: Metabolite Pathway / Drug Action

Summary:
Troleandomycin, sold as Triocetin and Tekmisin, is a macrolide antibiotic drug. It is similar to erythromycin, the first macrolide discovered, as well as azithromycin and clarithromycin, which were formed from chemically modified erythromycin. As with other macrolides, troleandomycin binds to the bacterial ribosome, preventing ribosomal translation from occurring, as well as preventing amino acids from being added to the protein during protein biosynthesis. This prevents the bacteria from being able to produce potentially vital proteins, and means that the bacteria will likely die. Troleandomycin may inhibit some Cytochrome P450 enzymes, leading to averse effects to other drugs. Troleandomycin is used to treat pneumonia and streptococcal infection, but it is not yet FDA approved and is only currently used in Turkey.

Reactions and transport:
1. Adenosine triphosphate => Adenosine monophosphate + Pyrophosphate

Metabolites:
Adenosine monophosphate; Adenosine triphosphate; Pyrophosphate

References:
PMID 15919197, PMID 6972981

Pathway: Troleandomycin Action Pathway (SMP0000730, PW000707)